Immunomodulation on tumor immune microenvironment in acquired targeted therapy resistance and implication for immunotherapy resistance
Immunomodulation on tumor immune microenvironment in acquired targeted therapy resistance and implication for immunotherapy resistance. Ming-Yu Chou, et al. Transl Oncol. 2025 Apr;54(NA). PMC11929932, F2

Immunomodulation in Targeted Therapy Resistance – Inhibitors Targeting Downstream Signaling Pathways(a) MAPKi resistance coincides with a decline in activated DCs, including cDC1 and cDC2 subsets, and a concomitant increase in Tregs and Ccr2+ monocytes. This impaired DC maturation is driven by reactivated MAPK signaling within tumor cells, rather than selective pressure from the immune response. Additionally, factors released by resistant cells promote the accumulation of immunosuppressive CD163+ M2 macrophages. (b) Resistance to CDK4/6 inhibitors is associated with IRPS gene set, relating to aberrant IFN signaling and Treg presence. Mutations in genes involved in immunosuppression were observed. Other immunomodulatory effects include PD-L1 elevation and SASP-induced MDSC recruitment.(CDK4/6: Cyclin-Dependent Kinase 4/6; DCs: Dendritic Cells; IFN: Interferon; IRPS: IFN-related Palbociclib-Resistance Signature; M2 Macrophage: Alternatively activated macrophages; MDSC: Myeloid-Derived Suppressor Cell; MAPKi: Mitogen-Activated Protein Kinase Inhibitor; PD-L1: Programmed Death-Ligand 1; SASP: Senescence-Associated Secretory Phenotype; Tregs: Regulatory T cells)

Automatic matches of the figure's words to Homo sapiens gene names (unchecked): CD40, CD163, CCR7, CDK4, MUC4, NCOR1, MUC16
